Gene cluster studied by experiment.
Organism: Bacteroides cellulosilyticus
Genome: CP012801.1, 6309775-6324625
Loci: BcellWH2_04902-BcellWH2_04908
Evidence: RNA-Seq
PMID: 23976882

Genes in order:

BcellWH2_04902, 1-3405 (+): transporter, TC 1.B.14.6.1
BcellWH2_04903, 3435-5516 (+): SusD family protein
BcellWH2_04904, 5697-7424 (+): CAZyme, PL1_2
BcellWH2_04905, 7424-8098 (+): hypothetical protein
BcellWH2_04906, 8281-9210 (+): CAZyme, GH43_18
BcellWH2_04907 (hypBA2), 9232-12555 (+): CAZyme, GH143 + GH142
BcellWH2_04908, 12584-14851 (+): CAZyme, CBM67 + GH78

Together, these records describe arabinan degradation locus of Bacteroides cellulosilyticus (PUL0552).